Curated chemical-gene interactions, Comparative Toxicogenomics Database
Organism: Sus scrofa

The compound results in decreased activity of protein alternative form:
- ADCYAP1 (PMID 16847435)

The compound results in increased activity of protein:
- CFTR (PMID 15246976)

The compound results in increased phosphorylation of protein:
- CREB1 (PMID 17680988)

Interactions in context:
- the compound inhibits the reaction [Copper binds to ATP7B protein] (PMID 21084060)
- N-(2-(4-bromocinnamylamino)ethyl)-5-isoquinolinesulfonamide inhibits the reaction [the compound results in increased phosphorylation of CREB1 protein] (PMID 17680988)

Effects on cell and tissue processes:
- 3-((3-trifluoromethyl)phenyl)-5-((3-carboxyphenyl)methylene)-2-thioxo-4-thiazolidinone inhibits the reaction [the compound promotes the reaction [Resveratrol results in increased chloride transport]], in Nose, Epithelial Cells (PMID 25946147)
- the compound promotes the reaction [Resveratrol results in increased chloride transport], in Nose, Epithelial Cells (PMID 25946147)
- the compound results in increased positive regulation of CREB transcription factor activity, in Kidney, Cell Line, Tumor (PMID 17680988)
- N-(2-(4-bromocinnamylamino)ethyl)-5-isoquinolinesulfonamide inhibits the reaction [the compound results in increased positive regulation of CREB transcription factor activity], in Kidney, Cell Line, Tumor (PMID 17680988)
- the compound inhibits the reaction [15-Hydroxy-11 alpha,9 alpha-(epoxymethano)prosta-5,13-dienoic Acid results in increased vasoconstriction], in Coronary Vessels (PMID 20050852)
- piclamilast promotes the reaction [the compound inhibits the reaction [15-Hydroxy-11 alpha,9 alpha-(epoxymethano)prosta-5,13-dienoic Acid results in increased vasoconstriction]], in Coronary Vessels (PMID 20050852)

Compound: Colforsin (MeSH D005576)
